A logical model

Compartments: cytosol

Species
- FANCD1N: symbol S_1; initial 0; levels 0-1. *FANCD1N is a downstream FA/BRCA pathway mutant cell
- BRCA1: symbol S_2; initial 0; levels 0-1. BRCA1 protein UniProt AccessionID: Q3B891
- ATM: symbol S_3; initial 0; levels 0-1. Ataxia Telangiectasia Mutated UniProt ID: Q13315 Gene Name: ATM Gene ID: 472
- FANCD2I: symbol S_4; initial 0; levels 0-1
- PCNATLS: symbol S_5; initial 0; levels 0-1. Proliferation cell nuclear antigen (PCNA), translesion synthesis (TLS) PCNA (human) UniProt AccessionID: P12004
- HRR: symbol S_6; initial 0; levels 0-1. *Homologous recombination repair
- DNAPK: symbol S_7; initial 0; levels 0-1. DNA-activated protein kinase
- MRN: symbol S_8; initial 0; levels 0-1. *MRN exonuclease *MRN acts only in absence of FA/BRCA and NHEJ pathways
- NHEJ: symbol S_9; initial 0; levels 0-1. DNA End Joining Repair protein For more info: http://www.ncbi.nlm.nih.gov/mesh/?term=nhej
- KU: symbol S_10; initial 0; levels 0-1. KU70 an NHEJ protein
- FANCM: symbol S_11; initial 0; levels 0-1. *FANCM/FAAp24 protein complex
- CHK2: symbol S_12; initial 0; levels 0-1. Checkpoint 2 kinase (human) UniProt AccessionID: O96017 for more info: http://www.ncbi.nlm.nih.
- H2AX: symbol S_13; initial 0; levels 0-1. H2AX histone
- DSB: symbol S_14; initial 0; levels 0-1. *Double-strand breaks
- CHKREC: symbol S_15; initial 0; levels 0-1. Checkpoint Recovery Process
- ssDNARPA: symbol S_16; initial 0; levels 0-1. Single strand DNA Replication Protein A
- FAcore: symbol S_17; initial 0; levels 0-1. Fanconi Anemia core complex
- USP1: symbol S_18; initial 0; levels 0-1
- FANCJBRCA1: symbol S_19; initial 0; levels 0-1. FANCJBRCA1 protein
- XPF: symbol S_20; initial 0; levels 0-1
- MUS81: symbol S_21; initial 0; levels 0-1. * (MUS81/EME1) a heterodimer with 3' endonuclease activity
- CHK1: symbol S_22; initial 0; levels 0-1. Checkpoint Kinase 1- an effector kinase UniProt AccessionID: O14757 for more info:
- p53: symbol S_23; initial 0; levels 0-1. Tumor protein p53[Homo sapiens(human)]
- ADD: symbol S_24; initial 0; levels 0-1. *DNA adducts
- ICL: symbol S_25; initial 0; levels 0-1. Interstrand cross links
- RAD51: symbol S_26; initial 0; levels 0-1. *RAD51 is a downstream FA/BRCA pathway mutant cell
- ATR: symbol S_27; initial 0; levels 0-1. *Ataxia Telangiectasia and Rad3-Related checkpoint protein *ATR phosphorylates multiple FA/BRCA and FA/BRCA-associated proteins
- FAN1: symbol S_28; initial 0; levels 0-1. * 5 ' endonuclease

Logical rules
- FANCD1N: level 1 if S_16 = 1 and S_2 = 1 or S_4 = 1 and S_16 = 1 and not (S_15 = 1); otherwise 0
   inputs: BRCA1 (activates), CHKREC (inhibits), ssDNARPA (activates), FANCD2I (activates)
   ssDNARPA and either BRCA1 or FANCD2I positively regulate FAND1N [1, 2, 3, 4]. CHKREC negatively regulates FANCD1N [1, 2, 3, 4].
- BRCA1: level 1 if S_14 = 1 and (S_3 = 1 or S_12 = 1 or S_27 = 1) and not (S_15 = 1); otherwise 0
   inputs: ATM (activates), CHK2 (activates), DSB (activates), ATR (activates), CHKREC (inhibits)
   DSB in conjunction with either ATM or CHK2 or ATR positively regulates BRCA1 [1, 2, 3, 4, 5]. CHKREC negatively regulates BRCA1 [1].
- ATM: level 1 if S_14 = 1 and not (S_15 = 1) or S_27 = 1 and not (S_15 = 1); otherwise 0
   inputs: DSB (activates), ATR (activates), CHKREC (inhibits)
   ATR positively regulates ATM [1, 2, 3]. DSB positively regulates ATM [1, 2, 3]. CHKREC negatively regulates ATM [1, 2, 3].
- FANCD2I: level 1 if S_17 = 1 and (S_3 = 1 or S_27 = 1 or S_14 = 1 and S_13 = 1) and not (S_18 = 1); otherwise 0
   inputs: ATM (activates), FAcore (activates), DSB (activates), ATR (activates), H2AX (activates), USP1 (inhibits)
   FAcore in conjunction with either ATM or ATR positively regulates FANCD2I [1, 2, 7, 8, 9]. DSB in conjunction with H2AX positively regulates FANCD2I [1, 7, 8 9]. USP1 negatively regulates FANCD2I [1, 3, 4, 5, 6, 7, 8, 9].
- PCNATLS: level 1 if S_17 = 1 and S_24 = 1 and not (S_28 = 1 or S_18 = 1) or S_24 = 1 and not (S_28 = 1 or S_18 = 1); otherwise 0
   inputs: FAcore (activates), FAN1 (inhibits), ADD (activates), USP1 (inhibits)
   ADD positively regulates PCNATLS [1, 2, 3, 4]. ADD in conjunction with FAcore positively regulates PCNATLS [1, 2, 3, 4, 5]. FAN1 in conjunction with USP1 negatively regulates PCNATLS [1, 2, 3].
- HRR: level 1 if S_14 = 1 and S_2 = 1 and S_1 = 1 and S_26 = 1 and not (S_15 = 1); otherwise 0
   inputs: BRCA1 (activates), FANCD1N (activates), DSB (activates), RAD51 (activates), CHKREC (inhibits)
   BRCA1 in conjunction with DSB and RAD51 and FANCD1N positively regulates HRR [1, 2, 3, 4, 5]. CHKREC negatively regulates HRR [1].
- DNAPK: level 1 if S_14 = 1 and S_10 = 1 and not (S_15 = 1); otherwise 0
   inputs: DSB (activates), KU (activates), CHKREC (inhibits)
   DSB in conjunction with KU positively regulate DNAPK [1, 2, 3, 4]. CHKREC negatively regulates DNAPK [1].
- MRN: level 1 if S_14 = 1 and S_3 = 1 and not (S_26 = 1 or S_10 = 1 and S_4 = 1 or S_15 = 1); otherwise 0
   inputs: ATM (activates), DSB (activates), KU (inhibits), RAD51 (inhibits), CHKREC (inhibits), FANCD2I (regulates)
   ATM in conjunction with DSB positively regulate MRN [1, 2, 3]. CHKRECand RAD51 independently negatively regulate MRN [1]. , FACND2I and KU in conjunction negatively regulate MRN [1].
- NHEJ: level 1 if S_10 = 1 and S_7 = 1 and S_14 = 1 and not (S_3 = 1 and S_27 = 1) or S_20 = 1 and S_7 = 1 and S_14 = 1 and not (S_19 = 1 and S_16 = 1 or S_15 = 1); otherwise 0
   inputs: ATM (inhibits), DNAPK (activates), DSB (activates), ATR (regulates), KU (activates), CHKREC (inhibits), FANCJBRCA1 (inhibits), ssDNARPA (regulates), XPF (activates)
   DSB, DNAPK, and KU in conjunction positively regulate NHEJ [1, 2]. DSB, DNAPK, and XPF in conjunction positively regulate NHEJ [1, 2]. ATM and ATR in conjunction negatively regulate NHEJ in the presence of DSB, DNAPK, AND KU [1]. FANCJBRCA1 and ssDNARPA in conjunction negatively regulate NHEJ in the presence of DSB, DNAPK, and XPF [1]. CHKREC negatively regulates NHEJ in the presence of DSB, DNAPK, and XPF [1].
- KU: level 1 if S_14 = 1 and not (S_15 = 1 or S_8 = 1 or S_4 = 1); otherwise 0
   inputs: MRN (inhibits), DSB (activates), CHKREC (inhibits), FANCD2I (inhibits)
   DSB activates KU, whereas CHREC, FANCD2I, or MRN inhibit KU.
- FANCM: level 1 if S_25 = 1 and not (S_15 = 1); otherwise 0
   inputs: ICL (activates), CHKREC (inhibits)
   ICL positively regulates FANCM [1, 2, 3]. CHKREC negatively regulates FANCM [1, 2, 3].
- CHK2: level 1 if S_3 = 1 and not (S_15 = 1) or S_7 = 1 and not (S_15 = 1) or S_27 = 1 and not (S_15 = 1); otherwise 0
   inputs: ATM (activates), DNAPK (activates), ATR (activates), CHKREC (inhibits)
   ATM positively regulates CHK2 [1, 2, 3, 4]. ATR positively regulates CHK2 [1, 2, 3, 4]. DNAPK positively regulates CHK2 [1, 2, 3, 4]. CHKREC negatively regulates CHK2 [1, 2, 3, 4].
- H2AX: level 1 if S_14 = 1 and (S_3 = 1 or S_7 = 1 or S_27 = 1) and not (S_15 = 1); otherwise 0
   inputs: ATM (activates), DNAPK (activates), DSB (activates), ATR (activates), CHKREC (inhibits)
   DSB and either ATM or ATR or DNAPK activates H2AX [1, 2, 3, 4]. CHKREC negatively regulates H2AX [1, 2]
- DSB: level 1 if S_20 = 1 and not (S_6 = 1 or S_9 = 1) or S_14 = 1 and not (S_6 = 1 or S_9 = 1) or S_28 = 1 and not (S_6 = 1 or S_9 = 1); otherwise 0
   inputs: NHEJ (inhibits), HRR (inhibits), DSB (activates), FAN1 (activates), XPF (activates)
   DSB positively regulates DSB [1, 2, 3, 4]. FAN1 positively regulates DSB [1, 2, 3, 4]. XPF positively regulates DSB [1, 2, 3, 4]. HRR negatively regulates DSB [1, 2, 3, 4]. NHEJ negatively regulates DSB [1, 2, 3, 4].
- CHKREC: level 1 if S_5 = 1 and not (S_14 = 1) or S_9 = 1 and not (S_14 = 1) or S_6 = 1 and not (S_14 = 1) or not (S_9 = 1 or S_25 = 1 or S_5 = 1 or S_6 = 1 or S_14 = 1 or S_15 = 1 or S_24 = 1); otherwise 0
   inputs: NHEJ (activates), ICL (inhibits), PCNATLS (activates), HRR (activates), DSB (inhibits), CHKREC (inhibits), ADD (inhibits)
   PCNATLS or NHEJ or HRR in combination with the absence of DSB will activate CHKREC (Inferred interaction) [1]. CHKREC inactivates itself [1]. DSB negatively regulates CHKREC [1, 2, 3, 4]. ADD negatively regulates CHKREC [1]. ICL negatively regulates CHKREC [1].
- ssDNARPA: level 1 if S_14 = 1 and (S_19 = 1 and S_4 = 1 or S_8 = 1) and not (S_10 = 1 or S_26 = 1); otherwise 0
   inputs: MRN (activates), DSB (activates), KU (inhibits), RAD51 (inhibits), FANCJBRCA1 (activates), FANCD2I (activates)
   DSB with the combination of FANCD2I and FANCJBRCA1 will activate ssDNARPA [1, 2]. DSB in conjunction with MRN will positively regulate ssDNARPA [1, 2]. KU in conjunction with RAD51 positively regulates ssDNARPA [1, 2].
- FAcore: level 1 if S_11 = 1 and (S_3 = 1 or S_27 = 1) and not (S_15 = 1); otherwise 0
   inputs: ATM (activates), FANCM (activates), ATR (activates), CHKREC (inhibits)
   FANCM in conjunction with either ATM or ATR [1, 3, 4, 5]. CHKREC negatively regulates FAcore [1, 2, 3, 4, 5].
- USP1: level 1 if S_1 = 1 and S_4 = 1 and not (S_11 = 1) or S_5 = 1 and not (S_11 = 1); otherwise 0
   inputs: FANCM (inhibits), FANCD1N (activates), PCNATLS (activates), FANCD2I (activates)
- FANCJBRCA1: level 1 if S_16 = 1 and (S_3 = 1 or S_27 = 1) or S_25 = 1 and (S_3 = 1 or S_27 = 1); otherwise 0
   inputs: ATM (activates), ICL (activates), ATR (activates), ssDNARPA (activates)
   Either ATM or ATR act in conjunction with either ICL or ssDNARPA to activate FANCJBRCA1 [1, 2, 3].
- XPF: level 1 if S_23 = 1 and S_21 = 1 and not (S_17 = 1 and S_28 = 1 and S_4 = 1) or S_21 = 1 and not (S_11 = 1); otherwise 0
   inputs: FANCM (inhibits), p53 (activates), MUS81 (activates), FAcore (inhibits), FAN1 (regulates), FANCD2I (regulates)
- MUS81: level 1 if S_25 = 1; otherwise 0
   inputs: ICL (activates)
   *ICL positively regulates MUS81 [1, 2]
- CHK1: level 1 if S_3 = 1 and not (S_15 = 1) or S_7 = 1 and not (S_15 = 1) or S_27 = 1 and not (S_15 = 1); otherwise 0
   inputs: ATM (activates), DNAPK (activates), ATR (activates), CHKREC (inhibits)
   ATM positively regulates CHK1 [1, 2, 3]. ATR positively regulates CHK1 [1, 2, 3]. DNAPK positively regulates CHK1 [1, 2, 3]. CHKREC negatively regulates CHK1 [1, 2, 3].
- p53: level 1 if S_3 = 1 and S_12 = 1 and not (S_15 = 1) or S_27 = 1 and S_22 = 1 and not (S_15 = 1) or S_7 = 1 and not (S_15 = 1); otherwise 0
   inputs: ATM (activates), CHK2 (activates), DNAPK (activates), ATR (activates), CHKREC (inhibits), CHK1 (activates)
- ADD: level 1 if S_24 = 1 and not (S_5 = 1) or S_21 = 1 and (S_28 = 1 or S_20 = 1) and not (S_5 = 1); otherwise 0
   inputs: PCNATLS (inhibits), MUS81 (activates), FAN1 (activates), ADD (activates), XPF (activates)
   ADD positively regulates ADD [1, 2, 3, 4]. MUS81 in conjunction with either FAN1 or XPF positively regulates ADD {[1] [2] [3] [4]} PCNATLS inhibits ADD [1, 2, 3, 4]
- ICL: level 1 if S_25 = 1 and not (S_14 = 1); otherwise 0
   inputs: ICL (activates), DSB (inhibits)
   ICL can activate itself, and DSB is a dominant negative regulator.
- RAD51: level 1 if S_16 = 1 and S_1 = 1 and not (S_15 = 1); otherwise 0
   inputs: FANCD1N (activates), CHKREC (inhibits), ssDNARPA (activates)
   FANCD1N in conjunction with ssDNARPA positively regulate RAD51 [1, 2, 3, 4]. CHKREC negatively regulates RAD51 [1].
- ATR: level 1 if S_11 = 1 and not (S_15 = 1) or S_3 = 1 and not (S_15 = 1) or S_16 = 1 and not (S_15 = 1); otherwise 0
   inputs: ATM (activates), FANCM (activates), CHKREC (inhibits), ssDNARPA (activates)
   ATM positively regulates ATR [1, 2, 3, 4]. FANCM positively regulates ATR [1, 2, 3, 4]. ssDNARPA positively regulates ATR [1, 2, 3, 4]. CHKREC negatively regulates ATR [1].
- FAN1: level 1 if S_21 = 1 and S_4 = 1; otherwise 0
   inputs: MUS81 (activates), FANCD2I (activates)
   MUS81 and FANCD2I in conjunction positively regulate FAN1 [1, 2, 3].

This is FA BRCA pathway (SBML model, repository sybila/biodivine-boolean-models).

Publication: PMID 22267503

MOTIVATION: Fanconi anemia (FA) is a chromosomal instability syndrome originated by inherited mutations that impair the Fanconi Anemia/Breast Cancer (FA/BRCA) pathway, which is committed to the repair of DNA interstrand cross-links (ICLs). The disease displays increased spontaneous chromosomal aberrations and hypersensitivity to agents that create DNA interstrand cross-links. In spite of DNA damage, FA/BRCA-deficient cells are able to progress throughout the cell cycle, probably due to the activity of alternative DNA repair pathways, or due to defects in the checkpoints that monitor DNA integrity. RESULTS: We propose a Boolean network model of the FA/BRCA pathway, Checkpoint proteins and some alternative DNA repair pathways. To our knowledge, this is the largest network model incorporating a DNA repair pathway. Our model is able to simulate the ICL repair process mediated by the FA/BRCA pathway, the activation of Checkpoint proteins observed by recurrent DNA damage, as well as the repair of DNA double-strand breaks and DNA adducts. We generated a series of simulations for mutants, some of which have never been reported and thus constitute predictions about the function of the FA/BRCA pathway. Finally, our model suggests alternative DNA repair pathways that become active whenever the FA/BRCA pathway is defective.